FTX (Homo sapiens): relations recorded in Comparative Toxicogenomics Database
Pathway Commons computed the links between genes from records about chemicals. Many just mean that two genes share a chemical or a treatment in the cited papers.

FTX has its expression controlled by NOG [PMID 27188386].
FTX is affected by Aflatoxin B2 alpha [PMID 30157460]; N,N-diethyl-m-toluamide [PMID 28991164]; aflatoxin B1 [PMID 27153756, 30157460]; benzo[a]pyrene [PMID 27901495, 30157460]; benzo[e]pyrene [PMID 30157460]; dorsomorphin [PMID 27188386]; doxorubicin [PMID 29803840]; entinostat [PMID 26272509]; fipronil [PMID 28991164]; mercury dibromide [PMID 26272509]; methapyrilene [PMID 30157460]; methylmercury chloride [PMID 27188386]; methylparaben [PMID 31745603]; p-chloromercuribenzoic acid [PMID 26272509, 27188386]; phenylmercury acetate [PMID 27188386]; sodium arsenite [PMID 34032870]; trichostatin A [PMID 24935251, 26272509, 27188386]; valproic acid [PMID 29154799].